Left side:
- 6-deoxoteasterone: CHEBI:20716; formula C28H50O3, charge 0; SMILES CC(C)[C@H](C)[C@@H](O)[C@H](O)[C@@H](C)[C@H]1CC[C@H]2[C@@H]3CC[C@H]4C[C@@H](O)CC[C@]4(C)[C@H]3CC[C@]12C
- reduced [NADPH--hemoprotein reductase]: GENERIC:11964; reactive part FMNH2 (CHEBI:57618)
- O2 [dioxygen]: CHEBI:15379; formula O2, charge 0; SMILES O=O
Right side:
- 6alpha-hydroxyteasterone [6α-hydroxyteasterone]: CHEBI:188499; formula C28H50O4, charge 0; SMILES CC(C)[C@H](C)[C@@H](O)[C@H](O)[C@@H](C)[C@H]1CC[C@H]2[C@@H]3C[C@H](O)[C@H]4C[C@@H](O)CC[C@]4(C)[C@H]3CC[C@]12C
- oxidized [NADPH--hemoprotein reductase]: GENERIC:11965; reactive part FMN (CHEBI:58210)
- H2O [water]: CHEBI:15377; formula H2O, charge 0; SMILES O
- H(+) [hydron]: CHEBI:15378; formula H, charge 1; SMILES [H+]
Reaction SMILES (left to right): [H][C@@]12CC[C@]3([H])[C@]([H])(CC[C@@]4(C)[C@@]3([H])CC[C@]4([H])[C@H](C)[C@@H](O)[C@H](O)[C@@H](C)C(C)C)[C@@]1(C)CC[C@H](O)C2.CC1=C(C)C=C2C(=C1)NC1=C(NC(=O)NC1=O)N2C[C@H](O)[C@H](O)[C@H](O)COP(=O)([O-])[O-].O=O>>[H][C@@]12C[C@H](O)[C@@]3([H])C[C@@H](O)CC[C@]3(C)[C@@]1([H])CC[C@@]1(C)[C@@]2([H])CC[C@]1([H])[C@H](C)[C@@H](O)[C@H](O)[C@@H](C)C(C)C.CC1=C(C)C=C2C(=C1)/N=C1/C(=O)[N-]C(=O)N=C1N2C[C@H](O)[C@H](O)[C@H](O)COP(=O)([O-])[O-].[H]O[H].[H+]
Status: approved, chemically balanced.

Enzymes curated in Swiss-Prot (4 proteins, 3 organisms):
- Arabidopsis thaliana (Mouse-ear cress): CYP85A2, Cytochrome P450 85A2 (Q940V4; physiological direction left-to-right; experimental; PMID:11402205); CYP85A1, Cytochrome P450 85A1 (Q9FMA5; physiological direction left-to-right; experimental; PMID:11402205)
- Brachypodium distachyon (Purple false brome) (Trachynia distachya): CYP85A1, Cytochrome P450 85A1 (I1GQE7; physiological direction left-to-right; experimental; PMID:32146811)
- Oryza sativa subsp. japonica (Rice): CYP85A1, Cytochrome P450 85A1 (Q8GSQ1; physiological direction left-to-right; experimental; PMID:12427982, PMID:12445121)

Literature: PMID:12529536, PMID:11402205

These participants make up RHEA:69959: 6-deoxoteasterone + reduced [NADPH--hemoprotein reductase] + O2 = 6alpha-hydroxyteasterone + oxidized [NADPH--hemoprotein reductase] + H2O + H(+)
Cross-references: MetaCyc RXN-11536
Comment: RHEA:69959 part of RHEA:70043
